Relations of Homo sapiens (24E)-3alpha,7alpha,12alpha-trihydroxy-5beta-cholest-24-en-26-oyl-CoA(4-) in HumanCyc, through Pathway Commons
Pathway Commons derived these pairs by rule from the database's reactions. Any PMIDs belong to those reactions, and may not test the pair.

(24E)-3alpha,7alpha,12alpha-trihydroxy-5beta-cholest-24-en-26-oyl-CoA(4-) is produced from (24R,25R)-3alpha,7alpha,12alpha,24-tetrahydroxy-5beta-cholestan-26-oyl-CoA(4-); (25S)-3alpha,7alpha,12alpha-trihydroxy-5beta-cholestan-26-oyl-CoA(4-); acceptor.